Nucleoside diphosphate kinase (ndk, PA3807); also called NDK, NDP kinase, Nucleoside-2-P kinase

Organism: Pseudomonas aeruginosa PAO1
Location: Cytoplasm
General function: Involved in nucleoside diphosphate kinase activity
Specific function: Major role in the synthesis of nucleoside triphosphates other than ATP. The ATP gamma phosphate is transferred to the NDP beta phosphate via a ping-pong mechanism, using a phosphorylated active-site intermediate

Reactions:
Adenosine triphosphate + nucleoside diphosphate => ADP + nucleoside triphosphate
Adenosine triphosphate + NDP <=> ADP + Nucleoside triphosphate
dGDP + Adenosine triphosphate => Adenosine diphosphate + dGTP + ADP
dADP + Adenosine triphosphate => Adenosine diphosphate + dATP + ADP
Uridine 5'-diphosphate + Adenosine triphosphate => Uridine triphosphate + Adenosine diphosphate + ADP
dCDP + Adenosine triphosphate => Adenosine diphosphate + dCTP + ADP
GDP + ATP => GTP + ADP
Nucleoside-Diphosphates + ATP => Nucleoside-Triphosphates + ADP

Metabolites:
2'-Deoxyinosine triphosphate; Adenosine triphosphate; ADP; CDP; Cytidine triphosphate; dADP; dATP; dCDP; dCTP; Deoxyuridine triphosphate; dGDP; dGTP; DIDP; dTDP; dUDP; Guanosine diphosphate; Guanosine triphosphate; IDP; Inosine triphosphate; Thymidine 5'-triphosphate; Uridine 5'-diphosphate; Uridine triphosphate

Gene Ontology:
Function: adenyl nucleotide binding; adenyl ribonucleotide binding; ATP binding; binding; catalytic activity; nucleoside binding; nucleoside diphosphate kinase activity; phosphotransferase activity, phosphate group as acceptor; purine nucleoside binding; transferase activity; transferase activity, transferring phosphorus-containing groups
Process: cellular nitrogen compound metabolic process; CTP biosynthetic process; GTP biosynthetic process; metabolic process; nitrogen compound metabolic process; nucleobase, nucleoside and nucleotide metabolic process; nucleobase, nucleoside, nucleotide and nucleic acid metabolic process; nucleoside phosphate metabolic process; nucleotide metabolic process; purine nucleoside triphosphate biosynthetic process; purine nucleotide biosynthetic process; purine nucleotide metabolic process; purine ribonucleoside triphosphate biosynthetic process; pyrimidine nucleoside triphosphate biosynthetic process; pyrimidine nucleotide biosynthetic process; pyrimidine nucleotide metabolic process; pyrimidine ribonucleoside triphosphate biosynthetic process; UTP biosynthetic process